Small Molecules and Their Effect on the Molecular Mechanisms of Early Retinal Organoid Development
The Role of Small Molecules and Their Effect on the Molecular Mechanisms of Early Retinal Organoid Development. Philip E. Wagstaff, et al. Int J Mol Sci. 2021 Jul;22(13):7081. PMC8268497, F3

The TGF-β/BMP signaling pathway. TGF-β and BMP ligands bind to two type II receptors, which recruit two type I receptors, and a complex is formed. The type I receptors are phosphorylated (P), initiating both the canonical and non-canonical signaling pathways. (Left) In the canonical pathway, phosphorylation of the type I receptors results in the recruitment of two R-Smads. The two R-Smads are phosphorylated and recruit SMAD4, forming a complex which translocates to the nucleus, where it regulates gene transcription. I-Smads inhibit R-Smad phosphorylation. (Right) In the non-canonical pathway, Smad-independent interactions occur within different kinase cascades, such as the Ras-ERK-MAPK pathway, the PI3k-Akt-mTOR pathway and the RhoA pathway. This sequential recruitment and phosphorylation of downstream kinases also results in translocation to the nucleus, where transcription of TGF-β and BMP target genes is regulated, such as Sp1, Forkhead Box (FOX)-related genes, and basic helix–loop–helix (bHLH)-related genes.

Text mining of the figure suggests these Homo sapiens genes: SMAD4, MTOR, RHOA
Text mining of the figure suggests these Mus musculus genes: Smad4, ras, Mtor, Rhoa
